Mitotic Anaphase

Organism: Homo sapiens
Source: Reactome R-HSA-68882

In anaphase, the paired chromosomes separate at the centromeres, and move to the opposite sides of the cell. The movement of the chromosomes is facilitated by a combination of kinetochore movement along the spindle microtubules and through the physical interaction of polar microtubules.

Parent pathway: Mitotic Metaphase and Anaphase
Contains the pathways:
- Separation of Sister Chromatids
- Nuclear Envelope (NE) Reassembly

Members (sub-pathways included) (222): ADRM1, AHCTF1, ANAPC1, ANAPC10, ANAPC11, ANAPC15, ANAPC16, ANAPC2, ANAPC4, ANAPC5, ANAPC7, ANKLE2, AURKB, B9D2, BANF1, BIRC5, BUB1, BUB1B, BUB3, CC2D1B, CCNB1, CCNB2, CDC16, CDC20, CDC23, CDC26, CDC27, CDCA5, CDCA8, CDK1, CENPA, CENPC, CENPE, CENPF, CENPH, CENPI, CENPK, CENPL, CENPM, CENPN, CENPO, CENPP, CENPQ, CENPS, CENPT, CENPU, CHMP2A, CHMP2B, CHMP3, CHMP4A, CHMP4B, CHMP4C, CHMP6, CHMP7, CKAP5, CLASP1, CLASP2, CLIP1, DSN1, DYNC1H1, DYNC1I1, DYNC1I2, DYNC1LI1, DYNC1LI2, DYNLL1, DYNLL2, EMD, ERCC6L, ESPL1, HDAC8, INCENP, IST1, ITGB3BP, KIF18A, KIF2A, KIF2B, KIF2C, KNL1, KNTC1, KPNB1, LBR, LEMD2, LEMD3, LMNA, LMNB1, MAD1L1, MAD2L1, MAPRE1, MIS12, NDC1, NDC80, NDE1, NDEL1, NSL1, NUDC, NUF2, NUP107, NUP133, NUP155, NUP160, NUP188, NUP205, NUP35, NUP37, NUP43, NUP54, NUP58, NUP62, NUP85, NUP93, NUP98, PAFAH1B1, PDS5A, PDS5B, PLK1, PMF1, POM121, PPP1CC, PPP2CA, PPP2CB, PPP2R1A, PPP2R1B, PPP2R2A, PPP2R5A, PPP2R5B, PPP2R5C, PPP2R5D, PPP2R5E, PSMA1, PSMA2, PSMA3, PSMA4, PSMA5, PSMA6, PSMA7, PSMB1, PSMB2, PSMB3, PSMB4, PSMB5, PSMB6, PSMB7, PSMC1, PSMC2, PSMC3, PSMC4, PSMC5, PSMC6, PSMD1, PSMD11, PSMD12, PSMD13, PSMD14, PSMD2, PSMD3, PSMD6, PSMD7, PSMD8, PTTG1, RAD21, RAN, RANBP2, RANGAP1, RCC1, RCC2, RPS27, RPS27A, SEC13, SEH1L, SEM1, SGO1, SGO2, SIRT2, SKA1, SKA2, SMC1A, SMC3, SPAST, SPC24, SPC25, SPDL1, STAG1, STAG2, SUMO1, TAOK1, TMPO, TNPO1, TUBA1A, TUBA1B, TUBA1C, TUBA3C, TUBA3D, TUBA3E, TUBA4A, TUBA4B, TUBA8, TUBAL3, TUBB1, TUBB2A, TUBB2B, TUBB3, TUBB4A, TUBB4B, TUBB6, TUBB8, TUBB8B, UBA52, UBB, UBC, UBE2C, UBE2D1, UBE2E1, UBE2I, UBE2S, VPS4A, VRK1, VRK2, WAPL, XPO1, ZW10, ZWILCH, ZWINT